KRTAP10-2 (Homo sapiens): relations recorded in Comparative Toxicogenomics Database

KRTAP10-2 is affected by Resveratrol [PMID 23557933]; benzo[a]pyrene [PMID 27901495]; cadmium dichloride [PMID 26314618]; valproic acid [PMID 29154799].